Protein: PRDX3 (peroxiredoxin 3)
Species: Homo sapiens
Database: PhosphoSitePlus regulatory sites
Protein type: Apoptosis; EC 1.11.1.15; Mitochondrial; Oxidoreductase
UniProt: P30048

Modified sites with a known effect (3):
- K73 ubiquitylation: TQHAPYFkGTAVVNG | function: protein degradation | PMID 38195664
- K149 ubiquitylation: AWINTPRkNGGLGHM | domain AhpC-TSA | function: protein degradation | PMID 38195664
- K253 acetylation: ASKEYFQkVNQ____ | domain 1-cysPrx_C | process: apoptosis, induced | protein binding: PRDX3 (disrupted) | note: inhibits dimerization, H2O2 induced the dimerization | PMID 31655428
